ZBTB24 (zinc finger and BTB domain containing 24)
Signalling relations curated in SPIKE. Organism: Homo sapiens.

- Interacts with: MDFI (IP) [PMID 16189514, 16713569]; STK24 (IP) [PMID 17353931]